DEP1 regulon
Saccharomyces cerevisiae S288C, Gene Ontology annotations (SGD)

Regulator gene: S000000011, Rpd3L histone deacetylase complex subunit DEP1

Activated targets (2):
- CTT1 (S000003320), catalase T: target of positive regulation of transcription by RNA polymerase II, mutant phenotype, during or as part of cellular response to heat, PMID 20398213
- ALD3 (S000004779), aldehyde dehydrogenase (NAD(+)) ALD3: target of positive regulation of transcription by RNA polymerase II, mutant phenotype, during or as part of cellular response to heat, PMID 20398213

Repressed targets (3):
- NDT80 (S000001166), transcription factor NDT80: target of negative regulation of transcription by RNA polymerase II, mutant phenotype, PMID 24358376
- IME2 (S000003642), protein kinase IME2: target of negative regulation of transcription by RNA polymerase II, mutant phenotype, PMID 24358376
- IME1 (S000003854), transcription factor IME1: target of negative regulation of transcription by RNA polymerase II, mutant phenotype, PMID 24358376
